Candidate Homo sapiens genes, from OCR of the figure and alias matching: TRPV1, TRPV4, OSR1

Caption: The dual-feedback control system that maintains hydrostatic pressure in the lens. Lens surface pressure (pset) is maintained by the competing activities of the two arms of a dual-feedback system that regulate ion transporters that control the intracellular osmolarity of cells at the lens surface. Increases in pressure (Dpi), hypoosmotic stress, increased zonular tension, or the TRPV4 agonist GSK1016790A (GSK), all work via TRPV4 to activate a signaling pathway that involves the release of ATP via hemichannel, the subsequent activation of purinergic P2Y receptors, and the Src family of protein tyrosine kinases (SFK) to increase the activity of the Na+/K- ATPase and decrease lens pressure. Decreases in pressure (Dpi), hyperosmotic stress, decreased zonular tension or the TRPV1 agonist capsaicin all work via TRPV1 to activate the extracellular signal-regulated kinase 1/2 (ERK1/2), phosphatidylinositol 3-kinase (PI3K/Akt) and the WNK (Kinase with no lysine (K)), and SPAK (Ste20-related proline-alanine-rich kinase)/OSR1(oxidative stress-responsive kinase-1) signaling pathway to directly activate the sodium potassium dichloride cotransporter (NKCC) and to eventually reduce the decrease in the activity of the Na+/K- ATPase to effect an increase in surface pressure. This scheme is based on earlier model (; ). The figure and figure caption are reused with no special permission under an open access Creative Common CC BY license published by MDPI from ().
Paper: Lens Aquaporins in Health and Disease: Location is Everything!. Kevin L. Schey, et al. Front Physiol. 2022;13:882550. PMC9062079, F2
Pathway figure: Lens Aquaporins in Health and Disease: Location is Everything!
